Targeting the cGAS–STING pathway
Role of the cGAS–STING pathway in systemic and organ-specific diseases. Sladjana Skopelja-Gardner, et al. Nat Rev Nephrol. 2022 Jun 22 ;18(9):558-572. PMC9214686, F5

The cyclic GMP–AMP synthase (cGAS)–stimulator of interferon genes (STING) pathway can be inhibited at many stages. Reverse transcriptase inhibitors (RTI) block the synthesis of cGAS-activating complementary DNA from endogenous retroelements. Aminoquinoline-type antimalarial drugs (AMDs) block DNA binding to cGAS, whereas aspirin acetylates the cGAS residues Lys414, Lys384 and Lys394, which leads to its inactivation. Active site inhibitors block the synthesis of the second messenger 2′,3′-cyclic GMP–AMP (cGAMP). For STING inhibition, both naturally occurring nitro-fatty acids (NO2-FAs) and the nitrofuran derivative, H-151, block palmitoylation of crucial cysteine residues on STING, preventing oligomerization of the protein. A number of different TBK1 inhibitors, mostly belonging to the aminopyrimidine class, such as compound II, have been generated and used to treat autoimmune disorders in mice. In contrast to attenuation of the cGAS–STING pathway, STING can be activated by synthetic cyclic dinucleotides (CDNs), which might be useful in enhancing antitumour immunity.
